Ankrah2021 - Genome scale metabolic model of Drosophila gut microbe Lactobacillus plantarum (BioModels MODEL2002040006): Aspartate biosynthesis
Organism: Lactiplantibacillus plantarum
2 reactions and 2 genes.

- L-Asparagine + H2O => L-Aspartate + Ammonium in the cytoplasm. L-asparaginase (EC 3.5.1.1), encoded by LpDm1_0602.
- 2-Oxoglutarate + L-Aspartate <=> L-Glutamate + Oxaloacetate in the cytoplasm. ASPTA1 (EC 2.6.1.1), encoded by LpDm1_2781.

Genes: LpDm1_0602, LpDm1_2781